Candidate Homo sapiens genes, from OCR of the figure and alias matching: IFNR, IFNAR2, TNFSF12, TNFRSF12A, NFKB1, RELA, RELB, REL, NFKB2, TRIM63

Caption: IFN-γ from motor neuron terminal induces Tweak production in astrocytes, which upregulates expression of MuRF1 in skeletal muscle cell. MuRF1 inhibition of autophagy in skeletal muscle cell causes muscle atrophy. IFN-γ Interferon-γ, UPS ubiquitin-proteasome system. Double-sided orange rectangle represents a molecular pathway within a cell; black arrow represents signal propagation; red flat arrow represents inhibition of signal propagation; small dark blue rectangle represents a protein or enzyme; purple lozenge represents mRNA; light blue pentagram represents the ligand; and, green step arrow represents a receptor
Paper: A molecular systems architecture of neuromuscular junction in amyotrophic lateral sclerosis. V. A. Shiva Ayyadurai, et al. NPJ Syst Biol Appl. 2025;11(NA). PMC11914587, F9
Pathway figure: Tweak/Fn14 signaling
